A compound

[Properties]
* Formula: C12H8Cl5N3O2
* Exact mass: 400.9059
* Mol weight: 403.4758

[Classification]
* Pesticides > Pesticides > Herbicides > Others

Name of this compound: Fenchlorazole-ethyl
KEGG compound C18831

[Cross-references]
* CAS: 103112-35-2
* PubChem: 124489505
* ChEBI: 81992
